miR-374c-5p
Homo sapiens, miRTarBase

Content: experimentally tested microRNA to target interactions; genes are those of the organism named

Repressed targets with strong evidence (1):
- IL6 (interleukin 6): Western blotting, qRT-PCR, ELISA (site 5'cuugaaacauuuuaUGUAUUAg-3’); PMID 35689099
